Ortholog: aspartate 1-decarboxylase
KEGG ortholog K24264
Symbol: panP
EC: 4.1.1.11

Reactions catalysed
- L-Aspartate <=> beta-Alanine + CO2 (R00489)

Pathways
- Pantothenate and CoA biosynthesis (map00770)
- Metabolic pathways (map01100)
- Biosynthesis of secondary metabolites (map01110)

Functional classification
- Enzymes > 4. Lyases > 4.1  Carbon-carbon lyases > 4.1.1  Carboxy-lyases > 4.1.1.11  aspartate 1-decarboxylase

Cross-references
- COG: COG0076
- GO: 0004068

References
- Pan S et al. Model-enabled gene search (MEGS) allows fast and direct discovery of enzymatic and transport gene functions in the marine bacterium Vibrio fischeri. J Biol Chem 292:10250-10261 (2017) doi:10.1074/jbc.M116.763193
